MNXR123047: RXN-9876.c

Reaction: 2 H(+) + 3,4,6-trichlorocatechol + chloride = (1R,2S)-1,3,4,6-tetrachlorocyclohexa-3,5-diene-1,2-diol
Mass and charge balanced.

The same reaction in each source database:
- MetaCyc RXN-9876: (1R,2S)-1,3,4,6-tetrachlorocyclohexa-3,5-diene-1,2-diol => 2 H+ + 3,4,6-trichlorocatechol + chloride
- ModelSEED rxn25905 (RXN-9876.c): 1,2,4,5-tetrachlorobenzene dihydrodiol = 2 H+ + Cl- + 3,4,6-Trichlorocatechol
